Nat10: innate immunity interactions
Curated in InnateDB. Organism: Mus musculus.

- Complex of 291 interactors (physical association; G3bp1 rna, Mug1 rna, Sepsecs rna, Kif24 rna, Rtn3 rna, Tmem210 rna, Bpifb5 rna, Bcas1 rna, Mamld1 rna, 4933411K16Rik rna, Mfge8 rna, Tead3 rna, Cope rna, P4htm rna, Dnttip1 rna, Rab11fip2 rna, Dnajc10 rna, Src rna, Fbxo28 rna, Fstl4 rna, Mrpl15 rna, Zc3h10 rna, Mob3b rna, Mt4 rna, Bdkrb1 rna, Hmox1 rna, 6030452D12Rik rna, Ubr3 rna, Ikbke rna, Ctnna1 rna, Dcaf7 rna, Kndc1 rna, Camk1g rna, Dcaf5 rna, Hira rna, Ranbp2 rna, Kpnb1 rna, Mink1 rna, BC025446 rna, 1700019G17Rik rna, Ddx17 rna, Taar9 rna, Pgf rna, Mapk8ip2 rna, Rps2 rna, Slc25a4 rna, Chid1 rna, Slc25a1 rna, Pycrl rna, Tmprss3 rna, Gm6460 rna, Draxin rna, Tnxb rna, Fus rna, Rangap1 rna, Stk17b rna, Gtpbp6 rna, Fgfr4 rna, Miox rna, 2310061C15Rik rna, Tnrc6c rna, Nlrc5 rna, Epn1 rna, Dlst rna, Neu1 rna, Asb13 rna, Rere rna, Luc7l2 rna, Srsf1 rna, Ccnc rna, Ebf4 rna, Chd4 rna, Mknk2 rna, Hadh rna, Scarf2 rna, 2310036O22Rik rna, Acsf2 rna, Cxcr4 rna, Ddi2 rna, Mtch2 rna, Zfp692 rna, Ifngr2 rna, March6 rna, Rundc3a rna, Snhg3 rna, Kpna2 rna, Sox15 rna, BC005537 rna, Hdac10 rna, Pcsk7 rna, Npm3 rna, Pfkl rna, Gabarap rna, Serpina10 rna, Ddx51 rna, Sdk2 rna, Csnk1g2 rna, Pi4ka rna, Rnf115 rna, Sumo3 rna, Gnpat rna, Masp2 rna, Tbrg4 rna, Vamp2 rna, Sdf2l1 rna, Alg9 rna, Cth rna, Parvg rna, Tssk5 rna, Sh3rf1 rna, Zranb2 rna, Sec24c rna, Recql5 rna, Psmd6 rna, Parl rna, Rsl24d1 rna, Rnf5 rna, Mdn1 rna, Rab4b rna, Rexo1 rna, Thumpd3 rna, Atp13a2 rna, Pou2af1 rna, Timm23 rna, Chd3 rna, Tmbim6 rna, Ifrd2 rna, Srsf5 rna, Gnas rna, Smg5 rna, Hnrnpab rna, Mal rna, Pex19 rna, Srpr rna, Rnf4 rna, Olfr1163 rna, Traf2 rna, Bap1 rna, Aspa rna, Shisa5 rna, Acaca rna, Ddx50 rna, Olfr684 rna, Rbx1 rna, Coq6 rna, Dtnb rna, Eif4g1 rna, Morc2a rna, Opn5 rna, Anapc2 rna, Lrrc33 rna, Rabggtb rna, Pdia6 rna, Tcf3 rna, Glt8d1 rna, Wdr61 rna, Inhbb rna, Adnp2 rna, Ilf3 rna, Ubp1 rna, Ranbp3 rna, R3hdm1 rna, Mcm7 rna, Xrn2 rna, Hiat1 rna, Mcm4 rna, Pa2g4 rna, P2rx4 rna, Dand5 rna, Slc29a1 rna, Elovl1 rna, Ccna2 rna, Rbm38 rna, Dtymk rna, Appbp2 rna, ORF61 rna, Mef2d rna, Mkrn1 rna, Tkt rna, Ddx49 rna, Dgkz rna, Amy1 rna, Nat10 rna, Ankzf1 rna, Cabin1 rna, Ptp4a2 rna, Lactb2 rna, Pml rna, Imp3 rna, Polr2d rna, Bst2 rna, Emd rna, 2010204K13Rik rna, D4Wsu53e rna, Lrrc71 rna, Rcl1 rna, Arhgap23 rna, Ahcy rna, Bhlhe40 rna, Cyb5r1 rna, Bag3 rna, Ivns1abp rna, Lphn1 rna, Ak2 rna, Spcs3 rna, Tug1 rna, Nedd8 rna, B4galt1 rna, Pitpnm2 rna, 2410001C21Rik rna, Actc1 rna, Rasal1 rna, Rnf123 rna, TDPOZ1 rna, 1300001I01Rik rna, Xrcc6bp1 rna, Rer1 rna, Cyb5b rna, Pcnp rna, Stmn1 rna, Nup62 rna, Gna11 rna, Ncapd2 rna, Dpp7 rna, Vipas39 rna, Arfgap1 rna, Cd72 rna, Mll2 rna, Klhdc2 rna, Mll3 rna, Rmnd1 rna, 2810008D09Rik rna, Wdr77 rna, Slc35c2 rna, Tlk2 rna, Pdcd6 rna, Irf3 rna, Rgl2 rna, Rrnad1 rna, Clk1 rna, BC005624 rna, Zcchc17 rna, Fermt3 rna, Dync1li1 rna, Ing4 rna, Ace rna, Mettl22 rna, Tef rna, Dnaja3 rna, Pafah1b3 rna, Pdcd11 rna, Atp2a1 rna, Sall1 rna, Ctsa rna, Atg4d rna, Rbm6 rna, Slc25a12 rna, Psmb7 rna, Dctn2 rna, Ino80 rna, Chtop rna, Fbxl3 rna, Bmi1 rna, Csnk1d rna, Arl1 rna, Clcn4-2 rna, Tuba3a rna, Oxct1 rna, Trim25 rna, Tbc1d23 rna, Pnp rna, Mbtd1 rna, Trim11 rna, Akt3 rna, Kif1c rna, Prpsap1 rna, Smap2 rna, Larp1 rna, Olfr456 rna, Supt4h1 rna, Spata2 rna, Uhrf1bp1l rna, Sae1 rna). rna immunoprecipitation, B cell, spleen, PMID 23553835
- Eed interacts with Nat10 (physical association). coimmunoprecipitation, stem cell, embryo, PMID 24457600; affinity chromatography technology, PMID 24457600